EC 3.4.21.98: hepacivirin (BRENDA) (part 7 of 17)
Reaction: Hydrolysis of four peptide bonds in the viral precursor polyprotein, commonly with Asp or Glu in the P6 position, Cys or Thr in P1 and Ser or Ala in P1'
Inhibitors (-) in Hepacivirus C: (1aR,5S,10S,22aR)-5-tert-butyl-N-[(1R,2R)-2-(difluoromethyl)-1-[(1-methylcyclopropane-1-sulfonyl)carbamoyl]cyclopropyl]-14-methoxy-3,6-dioxo-9-phenoxy-1,1a,3,4,5,6,9,10,18,19,20,21,22,22a-tetradecahydro-8H-7,10-methanocyclopropa[18,19][1,10,3,6]dioxadiazacyclononadecino[11,12-b]quinoxaline-8-carboxamide [Taylor 2019]; (1aR,5S,8S,9S,10R,19E,22aR)-5-tert-butyl-N-[(1R,2R)-2-(difluoromethyl)-1-[(1-methylcyclopropane-1-sulfonyl)carbamoyl]cyclopropyl]-9-ethyl-18,18-difluoro-14-methoxy-3,6-dioxo-1,1a,3,4,5,6,9,10,18,21,22,22a-dodecahydro-8H-7,10-methanocyclopropa[18,19][1,10,3,6]dioxadiazacyclononadecino[11,12-b]quinoxaline-8-carboxamide [Taylor 2019]; (1aR,5S,8S,9S,10R,21aR)-5-tert-butyl-N-[(1R,2R)-2-(difluoromethyl)-1-[(1-methylcyclopropane-1-sulfonyl)carbamoyl]cyclopropyl]-9-ethyl-14-methoxy-3,6-dioxo-1a,3,4,5,6,9,10,17b,18,18a,19,20,21,21a-tetradecahydro-1H,8H-7,10-methanodicyclopropa[13,14:18,19][1,10,3,6]dioxadiazacyclononadecino[11,12-b]quinoxaline-8-carboxamide [Taylor 2019]; (1aR,5S,8S,9S,10R,22aR)-5-tert-butyl-N-[(1R,2R)-1-[(cyclopropanesulfonyl)carbamoyl]-2-(difluoromethyl)cyclopropyl]-9-ethyl-18,18-difluoro-14-methoxy-3,6-dioxo-1,1a,3,4,5,6,9,10,18,19,20,21,22,22a-tetradecahydro-8H-7,10-methanocyclopropa[18,19][1,10,3,6]dioxadiazacyclononadecino[11,12-b]quinoxaline-8-carboxamide [Taylor 2019]; (1aR,5S,8S,9S,10R,22aR)-5-tert-butyl-N-[(1R,2R)-1-[(cyclopropanesulfonyl)carbamoyl]-2-ethylcyclopropyl]-18,18-difluoro-14-methoxy-9-methyl-3,6-dioxo-1,1a,3,4,5,6,9,10,18,19,20,21,22,22a-tetradecahydro-8H-7,10-methanocyclopropa[18,19][1,10,3,6]dioxadiazacyclononadecino[11,12-b]quinoxaline-8-carboxamide [Taylor 2019]; (1aR,5S,8S,9S,10R,22aR)-5-tert-butyl-N-[(1R,2R)-1-[(cyclopropanesulfonyl)carbamoyl]-2-ethylcyclopropyl]-9-ethyl-18,18-difluoro-14-methoxy-3,6-dioxo-1,1a,3,4,5,6,9,10,18,19,20,21,22,22a-tetradecahydro-8H-7,10-methanocyclopropa[18,19][1,10,3,6]dioxadiazacyclononadecino[11,12-b]quinoxaline-8-carboxamide [Taylor 2019]; (1aR,5S,8S,9S,10R,22aR)-5-tert-butyl-N-[(1R,2R)-1-[(cyclopropanesulfonyl)carbamoyl]-2-methylcyclopropyl]-9-ethyl-18,18-difluoro-14-methoxy-3,6-dioxo-1,1a,3,4,5,6,9,10,18,19,20,21,22,22a-tetradecahydro-8H-7,10-methanocyclopropa[18,19][1,10,3,6]dioxadiazacyclononadecino[11,12-b]quinoxaline-8-carboxamide [Taylor 2019]; (1aR,5S,8S,9S,10R,22aR)-5-tert-butyl-N-[(1R,2R)-2-(difluoromethyl)-1-[(1-methylcyclopropane-1-sulfonyl)carbamoyl]cyclopropyl]-9-ethyl-18,18-difluoro-14-methoxy-3,6-dioxo-1,1a,3,4,5,6,9,10,18,19,20,21,22,22a-tetradecahydro-8H-7,10-methanocyclopropa[18,19][1,10,3,6]dioxadiazacyclononadecino[11,12-b]quinoxaline-8-carboxamide [Taylor 2019]
Inhibitors (-) in Hepacivirus C: (1aR,5S,8S,9S,10R,22aR)-5-tert-butyl-N-[(1R,2R)-2-(difluoromethyl)-1-[(1-methylcyclopropane-1-sulfonyl)carbamoyl]cyclopropyl]-9-ethyl-18-fluoro-14-methoxy-3,6-dioxo-1,1a,3,4,5,6,9,10,18,19,20,21,22,22a-tetradecahydro-8H-7,10-methanocyclopropa[18,19][1,10,3,6]dioxadiazacyclononadecino[11,12-b]quinoxaline-8-carboxamide [Taylor 2019]; (1aR,5S,8S,9S,10R,22aR)-5-tert-butyl-N-[(1R,2S)-1-[(cyclopropanesulfonyl)carbamoyl]-2-(2,2-difluoroethyl)cyclopropyl]-18,18-difluoro-14-methoxy-9-methyl-3,6-dioxo-1,1a,3,4,5,6,9,10,18,19,20,21,22,22a-tetradecahydro-8H-7,10-methanocyclopropa[18,19][1,10,3,6]dioxadiazacyclononadecino[11,12-b]quinoxaline-8-carboxamide [Taylor 2019]; (1aR,5S,8S,9S,10R,22aR)-5-tert-butyl-N-[(1R,2S)-1-[(cyclopropanesulfonyl)carbamoyl]-2-(2-fluoroethyl)cyclopropyl]-18,18-difluoro-14-methoxy-9-methyl-3,6-dioxo-1,1a,3,4,5,6,9,10,18,19,20,21,22,22a-tetradecahydro-8H-7,10-methanocyclopropa[18,19][1,10,3,6]dioxadiazacyclononadecino[11,12-b]quinoxaline-8-carboxamide [Taylor 2019]; (1aR,5S,8S,9S,10R,22aR)-5-tert-butyl-N-[(1R,2S)-1-[(cyclopropanesulfonyl)carbamoyl]-2-ethenylcyclopropyl]-18,18-difluoro-14-methoxy-9-methyl-3,6-dioxo-1,1a,3,4,5,6,9,10,18,19,20,21,22,22a-tetradecahydro-8H-7,10-methanocyclopropa[18,19][1,10,3,6]dioxadiazacyclononadecino[11,12-b]quinoxaline-8-carboxamide [Taylor 2019]; (1aR,5S,8S,9S,10R,22aR)-5-tert-butyl-N-[(1R,2S)-1-[(cyclopropanesulfonyl)carbamoyl]-2-ethenylcyclopropyl]-9-ethyl-18,18-difluoro-14-methoxy-3,6-dioxo-1,1a,3,4,5,6,9,10,18,19,20,21,22,22a-tetradecahydro-8H-7,10-methanocyclopropa[18,19][1,10,3,6]dioxadiazacyclononadecino[11,12-b]quinoxaline-8-carboxamide [Taylor 2019]; asunaprevir [Taylor 2019]; faldaprevir [Taylor 2019]; grazoprevir [Taylor 2019]; IDX-320 [Taylor 2019]; screening for NS3/4A protease inhibitors with pan-genotypic antiviral activity, improved coverage of resistance associated substitutions, and a decreased risk of hepatotoxicity. The natural peptide substrates of the HCV NS3/4A protease contain a cysteine or threonine at P1, highlighting the small nature of the S1 pocket. While replacing the P1 vinyl with an ethyl on the 3-methyl pyrrolidine series improveds the predicted clearance, the larger ethyl group results in an approximate 5fold loss in both biochemical and cellular GT3 potency. Significantly improved metabolic stability can be realized by adding a fluoro or difluoro to the P1 ethyl group, but at the expense of further compromised GT3 potency. The P1 difluoromethyl substituent appears to be a viable replacement for the reactive vinyl group wherein GT3 potency is maintained and metabolic stability is improved with compound. Compound synthesis and evaluation, detailed overview [Taylor 2019]
Inhibitors (-) in Hepacivirus C: paritaprevir [Taylor 2019]; simeprevir [Taylor 2019]; vaniprevir [Taylor 2019]; vedroprevir [Taylor 2019]; voxilaprevir (GS-9857) [Taylor 2019]; (+)-usnic acid (90.7% inhibition, the most active compound and could be used as a lead compound in developing novel anti-HCV agents. The major amino acid residues of NS3 protease likely involved in the interaction with (+)-usnic acid are Gln41, Ser42, Phe43, His57, Arg10) [Wei 2018]; 1-4'-hydroxyphenyl-5-phenyl-2(E)-en-1-pentanone (56.5% inhibition) [Wei 2018]; 3beta-O-acetyl-olean-12-en (29.0% inhibition) [Wei 2018]; daphneolon (63.6% inhibition) [Wei 2018]; daphneticin (69.9% inhibition) [Wei 2018]; daphnetin (79.5% inhibition) [Wei 2018]; daphnoretin (36.5% inhibition) [Wei 2018]; embelin [Wei 2018]; hydrangetin (72.5% inhibition) [Wei 2018]; the ethyl acetate extraction of Daphne papyracea exhibits an inhibitory effect towards the HCV NS3/4A protease. Eight compounds are identified from the extract. Molecular docking study of the identified inhibitory compounds against HCV NS3/4A protease using boceprevir as a positive control, docking scores, overview [Wei 2018]
Ki in Hepacivirus C: 0.00005 mM for acetyl-Asp-Glu-3,3-diphenylalanine-Glu-beta-cyclohexylalanine-Cys-OH [Cicero 1999, Bianchi 1999]; 0.0014 mM for acetyl-Glu-3,3-diphenylalanine-Glu-beta-cyclohexyalanine-Cys-OH [Cicero 1999]; 0.046 mM for acetyl-Asp-Glu-3,3-diphenylalanine-Ile-beta-cyclohexylalanine-OH [Cicero 1999]; 0.3 mM for acetyl-3,3-diphenylalanine-beta-cyclohexylalanine-Cys-OH [Cicero 1999]; 0.46 mM for acetyl-Glu-beta-cyclohexylalanine-Cys-OH [Cicero 1999]; 0.00006 mM for acetyl-Asp-Glu-Leu-Ile-beta-cyclohexylalanine-Cys-OH [Bianchi 1999]; 0.00035 mM for acetyl-Asp-Glu-Met-Glu-beta-cyclohexylalanine-Cys-OH [Bianchi 1999]; 0.001 mM for acetyl-Asp-Glu-Met-Glu-Glu-Cys-OH [Bianchi 1999]; 0.0026 mM for acetyl-Asp-Glu-Leu-Glu-beta-cyclohexylalanine-Cys-OH [Bianchi 1999]; 1.17 mM for N-acetyl-L-alpha-aspartyl-L-alpha-glutamyl-beta-phenyl-L-phenylalanyl-L-alpha-glutamyl-3-cyclohexyl-L-alanine [Bianchi 1999]; 5 mM for acetyl-Glu-Leu-Glu-beta-cyclohexylalanine-Cys-OH [Bianchi 1999]; 0.0075 mM for Ac-DVIVPC-OH [Llinas-Brunet 1998]; 0.04 mM for Ac-DDIVPC-OH [Llinas-Brunet 1998]; 0.071 mM for DDIVPC-OH [Llinas-Brunet 1998]; 0.007 mM for EDTA [Mori 1996]; 0.007 mM for trans-1,2-cyclohexanediamine-N,N,N',N'-tetraacetic acid [Mori 1996]; 0.03 mM for 3,4-dichloroisocoumarin [Mori 1996]; 0.03 mM for N-tosyl-Phe chloromethyl ketone [Mori 1996]; 0.15 mM for Nalpha-p-tosyl-Lys chloromethyl ketone [Mori 1996]; 0.26 mM for 1,10-phenanthroline [Mori 1996]; 0.26 mM for iodoacetamide [Mori 1996]; 0.45 mM for 4-(2-aminoethyl)-benzenesulfonyl fluoride [Mori 1996]; 0.6 mM for phenylmethanesulfonyl fluoride [Mori 1996]; 0.71 mM for chymostatin [Mori 1996]; 1.6 mM for EGTA [Mori 1996]; 1.89 mM for 4-(amidinophenyl)-methanesulfonyl fluoride [Mori 1996]; peptidyl-alphe ketoamides with Ki-values ranging from 0.17 nM to 5.6 mM [Liu 2004]; 0.000004 mM for 3-[2-(2-[2-[2-(2-Acetylamino-3-carboxy-propionylamino)-4-carboxy-butyrylamino]-3,3-diphenyl-propionylamino]-4-carboxy-butyrylamino)-3-cyclohexyl-propionylamino]-5,5-difluoro-2-oxo-pentanoic acid (pH 7.5) [Narjes 2000]; 0.0046 mM for 3-[2-[2-(2-Acetylamino-3,3-diphenyl-propionylamino)-4-tert-butoxycarbonyl-butyrylamino]-3-cyclohexyl-propionylamino]-5,5-difluoro-2-oxo-pentanoic acid (pH 7.5) [Narjes 2000]; 0.017 mM for 3-[2-(2-tert-Butoxycarbonylamino-4-carboxy-butyrylamino)-4-methyl-pentanoylamino]-5,5-difluoro-2-oxo-pentanoic acid (pH 7.5) [Narjes 2000]; 0.0185 mM for 3-[2-(2-Benzyloxycarbonylamino-3-methyl-pentanoylamino)-4-methyl-pentanoylamino]-5,5-difluoro-2-oxo-pentanoic acid (pH 7.5) [Narjes 2000]
Ki in Hepacivirus C: 0.000055 mM for acetyl-Asp-Glu-(diaminopropionyl)-(N-beta-dansyl)-Glu-(beta-cyclohexylalanine)-Cys-OH (pH 7.5, mutant enzyme R161S) [Koch 2001]; 0.00006 mM for acetyl-Asp-Glu-(diaminopropionyl)-(N-beta-dansyl)-Glu-(beta-cyclohexylalanine)-Cys-OH (pH 7.5, mutant enzyme R123T) [Koch 2001]; 0.0000615 mM for acetyl-Asp-Glu-(diaminopropionyl)-(N-beta-dansyl)-Glu-(beta-cyclohexylalanine)-Cys-OH (pH 7.5, mutant enzyme K165S) [Koch 2001]; 0.000079 mM for acetyl-Asp-Glu-(diaminopropionyl)-(N-beta-dansyl)-Glu-(beta-cyclohexylalanine)-Cys-OH (pH 7.5, mutant enzyme R109Q) [Koch 2001]; 0.000129 mM for acetyl-Asp-Glu-(diaminopropionyl)-(N-beta-dansyl)-Glu-(beta-cyclohexylalanine)-Cys-OH (pH 7.5, mutant enzyme R155S) [Koch 2001]; 0.000179 mM for acetyl-Asp-Glu-(diaminopropionyl)-(N-beta-dansyl)-Glu-(beta-cyclohexylalanine)-Cys-OH (pH 7.5, mutant enzyme K165S/R1161S) [Koch 2001]; 0.00031 mM for acetyl-Asp-Glu-(diaminopropionyl)-(N-beta-dansyl)-Glu-(beta-cyclohexylalanine)-Cys-OH (pH 7.5, mutant enzyme K136M/R109Q) [Koch 2001]; 0.000313 mM for acetyl-Asp-Glu-(diaminopropionyl)-(N-beta-dansyl)-Glu-(beta-cyclohexylalanine)-Cys-OH (pH 7.5, mutant enzyme K136M) [Koch 2001]; 0.04 mM for acetyl-Asp-Glu-(diaminopropionyl)-(N-beta-dansyl)-Glu-(beta-cyclohexylalanine)-Cys-OH (pH 7.5, wild-type enzyme) [Koch 2001]; 0.000013 mM for acetyl-Asp-Glu-Val-Val-Pro-boroAlg-OH [Archer 2002]; 0.0006 mM for 4-(2-[2-[2-(2-tert-Butoxycarbonylamino-4-carboxy-butyrylamino)-4-methyl-pentanoylamino]-4,4-difluoro-but-2-enoylamino]-ethyl)-3-chloro-benzoic acid (wild-type enzyme) [Colarusso 2003]; 0.0009 mM for 4-(2-[2-[2-(2-tert-Butoxycarbonylamino-4-carboxy-butyrylamino)-4-methyl-pentanoylamino]-4,4-difluoro-but-2-enoylamino]-ethyl)-3-chloro-benzoic acid (mutant enzyme K136R) [Colarusso 2003]; 0.0013 mM for 4-(2-[2-[2-(2-tert-Butoxycarbonylamino-4-carboxy-butyrylamino)-4-methyl-pentanoylamino]-4,4-difluoro-but-2-enoylamino]-ethyl)-3-chloro-benzoic acid (mutant enzyme K136M) [Colarusso 2003]; 0.0021 mM for 4-(2-[2-[2-(2-tert-Butoxycarbonylamino-3-methyl-butyrylamino)-4-methyl-pentanoylamino]-4,4-difluoro-but-2-enoylamino]-ethyl)-3-chloro-benzoic acid (wild-type enzyme) [Colarusso 2003]; 0.0023 mM for 4-(2-[2-[2-(2-tert-Butoxycarbonylamino-3-methyl-butyrylamino)-4-methyl-pentanoylamino]-4,4-difluoro-but-2-enoylamino]-ethyl)-3-chloro-benzoic acid (mutant enzyme K136R) [Colarusso 2003]; 0.004 mM for 4-(2-[2-[2-(2-tert-Butoxycarbonylamino-3-methyl-butyrylamino)-4-methyl-pentanoylamino]-4,4-difluoro-but-2-enoylamino]-ethyl)-3-chloro-benzoic acid (mutant enzyme K136M) [Colarusso 2003]
Ki in Hepacivirus C: 0.0073 mM for 4-tert-Butoxycarbonylamino-4-(1-[1-[2-(2-chloro-phenyl)-ethylcarbamoyl]-3,3-difluoro-propenylcarbamoyl]-3-methyl-butylcarbamoyl)-butyric acid (wild-type enzyme) [Colarusso 2003]; 0.0083 mM for 4-tert-Butoxycarbonylamino-4-(1-[1-[2-(2-chloro-phenyl)-ethylcarbamoyl]-3,3-difluoro-propenylcarbamoyl]-3-methyl-butylcarbamoyl)-butyric acid (mutant enzyme K136R) [Colarusso 2003]; 0.0135 mM for 4-tert-Butoxycarbonylamino-4-(1-[1-[2-(2-chloro-phenyl)-ethylcarbamoyl]-3,3-difluoro-propenylcarbamoyl]-3-methyl-butylcarbamoyl)-butyric acid (mutant enzyme K136M) [Colarusso 2003]; 0.0008 mM for 2-(4-[3-[1-Carboxy-2-(4-hydroxy-3,5-diiodo-phenyl)-ethylcarbamoyloxy]-propoxy]-benzoyl)-benzoic acid (pH 6.5, 30°C) [Wyss 2004]; 0.001 mM for 2-(4-[3-[1-tert-Butoxycarbonyl-2-(4-hydroxy-3,5-diiodo-phenyl)-ethylcarbamoyloxy]-propoxy]-benzoyl)-benzoic acid tert-butyl ester (pH 6.5, 30°C) [Wyss 2004]; 0.08 mM for 3-(4-hydroxy-3,5-diiodophenyl)propanoic acid (pH 6.5, 30°C) [Wyss 2004]; 0.1 mM for 3-(4-hydroxy-3,5-diiodophenyl)-3-phenylpropanoic acid (pH 6.5, 30°C) [Wyss 2004]; 0.14 mM for 3-(4-hydroxy-3,5-diiodophenyl)-2-phenylpropanoic acid (pH 6.5, 30°C) [Wyss 2004]; 0.18 mM for 4-(4-hydroxy-3,5-diiodophenyl)butanoic acid (pH 6.5, 30°C) [Wyss 2004]; 0.21 mM for (2R)-2-(acetylamino)-3-(4-hydroxy-3,5-diiodophenyl)propanoic acid (pH 6.5, 30°C) [Wyss 2004]; 0.26 mM for (2R)-2-[(tert-butoxycarbonyl)amino]-3-(4-hydroxy-3,5-diiodophenyl)propanoic acid (pH 6.5, 30°C) [Wyss 2004]; 0.31 mM for (2S)-2-[(tert-butoxycarbonyl)amino]-3-(4-hydroxy-3,5-diiodophenyl)propanoic acid (pH 6.5, 30°C) [Wyss 2004]; 0.6 mM for 4-hydroxy-3,5-diiodobenzoic acid (pH 6.5, 30°C) [Wyss 2004]; 0.000012 mM for acetyl-Asp-D-(gamma-carboxyglutamic acid)-Leu-Ile-(beta-cyclohexylalanine)-Cys (pH 7.5, 30°C) [Poliakov 2002]; 0.000041 mM for acetyl-Asp-Glu-(3,3-diphenylalanine)-Glu-(beta-cyclohexylalanine)-Cys (pH 7.5, 30°C) [Poliakov 2002]; 0.00022 mM for acetyl-Asp-Glu-(3,3-diphenylalanine)-Ile-(beta-cyclohexylalanine)-Cys (pH 7.5, 30°C) [Poliakov 2002]; 0.00036 mM for acetyl-Asp-Glu-Met-Glu-Glu-Cys (pH 7.5, 30°C) [Poliakov 2002]; 0.00049 mM for acetyl-Asp-Glu-Leu-Glu-(beta-cyclohexylalanine)-Cys (pH 7.5, 30°C) [Poliakov 2002]; 0.0011 mM for acetyl-Asp-(D-homoglutamate)-Leu-Ile-L-cyclohexylalanine-Cys-OH (pH 6.5, 30°C, strain 1b) [Beyer 2001]; 0.0012 mM for acetyl-Asp-(D-homoglutamate)-Leu-Ile-L-cyclohexylalanine-Cys (pH 6.5, 30°C, strain 1a) [Beyer 2001]; 0.0018 mM for acetyl-Asp-(D-Glu)-Tyr-Ile-L-cyclohexylalanine-Cys-OH (pH 6.5, 30°C, strain 1a) [Beyer 2001]
Ki in Hepacivirus C: 0.0022 mM for acetyl-Asp-(D-homoglutamate)-Leu-Ile-L-cyclohexylalanine-Cys-OH (pH 6.5, 30°C, strain 1a, mutant enzyme D168Q) [Beyer 2001]; 0.0026 mM for acetyl-Asp-(D-homoglutamate)-Leu-Ile-L-cyclohexylalanine-Cys-OH (pH 6.5, 30°C, strain 3a, mutant enzyme T123R/Q168D) [Beyer 2001]; 0.0027 mM for acetyl-Asp-(D-Glu)-Tyr-Ile-L-cyclohexylalanine-Cys-OH (pH 6.5, 30°C, strain 1b) [Beyer 2001]; 0.0028 mM for acetyl-Asp-(D-Glu)-Leu-Ile-L-cyclohexylalanine-Cys-OH (pH 6.5, 30°C, strain 3a, mutant enzyme T123R/Q168D) [Beyer 2001]; 0.0029 mM for acetyl-Asp-(D-Glu)-Tyr-Ile-L-cyclohexylalanine-Cys-OH (pH 6.5, 30°C, strain 3a, mutant enzyme T123R) [Beyer 2001]; 0.0032 mM for acetyl-Asp-(D-Glu)-Leu-Ile-L-cyclohexylalanine-Cys-OH (pH 6.5, 30°C, strain 3a, mutant enzyme T123R) [Beyer 2001]; 0.0032 mM for acetyl-Asp-(D-homoglutamate)-Leu-Ile-L-cyclohexylalanine-Cys-OH (pH 6.5, 30°C, strain 3a, mutant enzyme T123R) [Beyer 2001]; 0.0033 mM for acetyl-Asp-(D-Glu)-Tyr-Ile-L-cyclohexylalanine-Cys-OH (pH 6.5, 30°C, strain 1a, mutant enzyme D168Q) [Beyer 2001]; 0.004 mM for acetyl-Asp-(D-Glu)-Tyr-Ile-L-cyclohexylalanine-Cys-OH (pH 6.5, 30°C, strain 3a, mutant enzyme T123R/Q168D) [Beyer 2001]; 0.0045 mM for acetyl-Asp-(D-Glu)-Leu-Ile-L-cyclohexylalanine-Cys-OH (pH 6.5, 30°C, strain 1a) [Beyer 2001]; 0.005 mM for acetyl-Asp-(D-Glu)-Leu-Ile-L-cyclohexylalanine-Cys-OH (pH 6.5, 30°C, strain 1a, mutant enzyme D168Q) [Beyer 2001]; 0.0052 mM for acetyl-Asp-(D-Glu)-Leu-Ile-L-cyclohexylalanine-Cys-OH (pH 6.5, 30°C, strain 1b) [Beyer 2001]; 0.009 mM for acetyl-Asp-(D-Glu)-(allyloxycarbonyl-L-lysine)-(L-cyclohexylalanine)-Cys-OH (pH 6.5, 30°C, strain 1a) [Beyer 2001]; 0.01 mM for acetyl-Asp-(D-Glu)-(allyloxycarbonyl-L-lysine)-(L-cyclohexylalanine)-Cys-OH (pH 6.5, 30°C, strain 1a, mutant enzyme D168Q) [Beyer 2001]; 0.01 mM for acetyl-Asp-(D-Glu)-(allyloxycarbonyl-L-lysine)-(L-cyclohexylalanine)-Cys-OH (pH 6.5, 30°C, strain 1b) [Beyer 2001]; 0.01 mM for acetyl-Asp-(D-Glu)-Tyr-Ile-L-cyclohexylalanine-Cys-OH (pH 6.5, 30°C, strain 3a) [Beyer 2001]; 0.01 mM for acetyl-Asp-(D-Glu)-(allyloxycarbonyl-L-lysine)-(L-cyclohexylalanine)-Cys-OH (pH 6.5, 30°C, strain 3a, mutant enzyme T123R/Q168D) [Beyer 2001]; 0.013 mM for acetyl-Asp-(D-Glu)-Tyr-Ile-L-cyclohexylalanine-Cys-OH (pH 6.5, 30°C, strain 3a, mutant enzyme Q168D) [Beyer 2001]; 0.013 mM for acetyl-Asp-(D-Glu)-(allyloxycarbonyl-L-lysine)-(L-cyclohexylalanine)-Cys-OH (pH 6.5, 30°C, strain 3a, mutant enzyme T123R) [Beyer 2001]; 0.015 mM for acetyl-Asp-(D-Glu)-Tyr-Ile-L-cyclohexylalanine-Cys-OH (pH 6.5, 30°C, strain 1a, mutant enzyme R123T) [Beyer 2001]
Ki in Hepacivirus C: 0.016 mM for acetyl-Asp-(D-glutamine)-Leu-Ile-L-cyclohexylalanine-Cys-OH (pH 6.5, 30°C, strain 1a) [Beyer 2001]; 0.018 mM for acetyl-Asp-(D-homoleucine)-Leu-Ile-(L-cyclohexylalanine)-Cys-OH (pH 6.5, 30°C, strain 1a, mutant enzyme R123T) [Beyer 2001]; 0.018 mM for acetyl-Asp-(D-Glu)-Tyr-Ile-L-cyclohexylalanine-Cys-OH (pH 6.5, 30°C, strain 1a, mutant enzyme R123T/D168Q) [Beyer 2001]; 0.018 mM for acetyl-Asp-(D-homoleucine)-Leu-Ile-(L-cyclohexylalanine)-Cys-OH (pH 6.5, 30°C, strain 3a, mutant enzyme Q168D) [Beyer 2001]; 0.019 mM for acetyl-Asp-(D-homoleucine)-Leu-Ile-(L-cyclohexylalanine)-Cys-OH (pH 6.5, 30°C, strain 1a) [Beyer 2001]; 0.019 mM for acetyl-Asp-(D-homoleucine)-Leu-Ile-(L-cyclohexylalanine)-Cys-OH (pH 6.5, 30°C, strain 3a, mutant enzyme T123R) [Beyer 2001]; 0.02 mM for acetyl-Asp-(D-Glu)-Leu-Ile-L-cyclohexylalanine-Cys-OH (pH 6.5, 30°C, strain 1a, mutant enzyme R123T) [Beyer 2001]; 0.02 mM for acetyl-Asp-(D-homoleucine)-Leu-Ile-(L-cyclohexylalanine)-Cys-OH (pH 6.5, 30°C, strain 1a, mutant enzyme R123T/D168Q) [Beyer 2001]; 0.02 mM for acetyl-Asp-(D-glutamine)-Leu-Ile-L-cyclohexylalanine-Cys-OH (pH 6.5, 30°C, strain 1b) [Beyer 2001]; 0.02 mM for acetyl-Asp-(D-Glu)-Leu-Ile-L-cyclohexylalanine-Cys-OH (pH 6.5, 30°C, strain 3a, mutant enzyme Q168D) [Beyer 2001]; 0.02 mM for acetyl-Asp-(D-glutamine)-Leu-Ile-L-cyclohexylalanine-Cys-OH (pH 6.5, 30°C, strain 3a, mutant enzyme Q168D) [Beyer 2001]; 0.021 mM for acetyl-Asp-(D-glutamine)-Leu-Ile-L-cyclohexylalanine-Cys-OH (pH 6.5, 30°C, strain 1a, mutant enzyme D168Q) [Beyer 2001]; 0.021 mM for acetyl-Asp-(D-glutamine)-Leu-Ile-L-cyclohexylalanine-Cys-OH (pH 6.5, 30°C, strain 1a, mutant enzyme R123T) [Beyer 2001]; 0.021 mM for acetyl-Asp-(D-homoleucine)-Leu-Ile-(L-cyclohexylalanine)-Cys-OH (pH 6.5, 30°C, strain 3a) [Beyer 2001]; 0.022 mM for acetyl-Asp-(D-homoleucine)-Leu-Ile-(L-cyclohexylalanine)-Cys-OH (pH 6.5, 30°C, strain 3a, mutant enzyme T123R/Q168D) [Beyer 2001]; 0.023 mM for acetyl-Asp-(D-glutamine)-Leu-Ile-L-cyclohexylalanine-Cys-OH (pH 6.5, 30°C, strain 1a, mutant enzyme R123T/D168Q) [Beyer 2001]; 0.023 mM for acetyl-Asp-(D-homoleucine)-Leu-Ile-(L-cyclohexylalanine)-Cys-OH (pH 6.5, 30°C, strain 1b) [Beyer 2001]; 0.023 mM for acetyl-Asp-(D-glutamine)-Leu-Ile-L-cyclohexylalanine-Cys-OH (pH 6.5, 30°C, strain 3a) [Beyer 2001]; 0.024 mM for acetyl-Asp-(D-homoleucine)-Leu-Ile-(L-cyclohexylalanine)-Cys-OH (pH 6.5, 30°C, strain 1a, mutant enzyme D168Q) [Beyer 2001]; 0.024 mM for acetyl-Asp-(D-homoglutamate)-Leu-Ile-L-cyclohexylalanine-Cys-OH (pH 6.5, 30°C, strain 3a, mutant enzyme Q168D) [Beyer 2001]
Ki in Hepacivirus C: 0.024 mM for acetyl-Asp-(D-glutamine)-Leu-Ile-L-cyclohexylalanine-Cys-OH (pH 6.5, 30°C, strain 3a, mutant enzyme T12 3R) [Beyer 2001]; 0.025 mM for acetyl-Asp-(D-homoglutamate)-Leu-Ile-L-cyclohexylalanine-Cys-OH (pH 6.5, 30°C, strain 1a, mutant enzyme R123T) [Beyer 2001]; 0.025 mM for acetyl-Asp-(D-Glu)-Leu-Ile-L-cyclohexylalanine-Cys-OH (pH 6.5, 30°C, strain 1a, mutant enzyme R123T/D168Q) [Beyer 2001]; 0.025 mM for acetyl-Asp-(D-Glu)-Leu-Ile-L-cyclohexylalanine-Cys-OH (pH 6.5, 30°C, strain 3a) [Beyer 2001]; 0.025 mM for acetyl-Asp-(D-glutamine)-Leu-Ile-L-cyclohexylalanine-Cys-OH (pH 6.5, 30°C, strain 3a, mutant enzyme T123R/Q168D) [Beyer 2001]; 0.03 mM for acetyl-Asp-(D-homoglutamate)-Leu-Ile-L-cyclohexylalanine-Cys-OH (pH 6.5, 30°C, strain 1a, mutant enzyme R123T/D168Q) [Beyer 2001]; 0.03 mM for acetyl-Asp-(D-homoglutamate)-Leu-Ile-L-cyclohexylalanine-Cys-OH (pH 6.5, 30°C, strain 3a) [Beyer 2001]; 0.04 mM for acetyl-QSVVCC-OH (pH 6.5, 30°C, strain 1a) [Beyer 2001]; 0.04 mM for acetyl-Asp-(D-Glu)-(allyloxycarbonyl-L-lysine)-(L-cyclohexylalanine)-Cys-OH (pH 6.5, 30°C, strain 3a) [Beyer 2001]; 0.04 mM for acetyl-QSVVCC-OH (pH 6.5, 30°C, strain 3a) [Beyer 2001]; 0.045 mM for acetyl-Asp-(D-Glu)-(allyloxycarbonyl-L-lysine)-(L-cyclohexylalanine)-Cys-OH (pH 6.5, 30°C, strain 3a, mutant enzyme Q168D) [Beyer 2001]; 0.05 mM for acetyl-Asp-(D-Glu)-(allyloxycarbonyl-L-lysine)-(L-cyclohexylalanine)-Cys-OH (pH 6.5, 30°C, strain 1a, mutant enzyme R123T) [Beyer 2001]; 0.05 mM for acetyl-QSVVCC-OH (pH 6.5, 30°C, strain 1b) [Beyer 2001]; 0.055 mM for acetyl-Asp-(D-Glu)-(allyloxycarbonyl-L-lysine)-(L-cyclohexylalanine)-Cys-OH (pH 6.5, 30°C, strain 1a, mutant enzyme R123T/D168Q) [Beyer 2001]; 0.1 mM for acetyl-EDVVCC-OH (pH 6.5, 30°C, strain 3a) [Beyer 2001]; 0.13 mM for acetyl-EDVVCC-OH (pH 6.5, 30°C, strain 1a) [Beyer 2001]; 0.15 mM for acetyl-EDVVCC-OH (pH 6.5, 30°C, strain 1b) [Beyer 2001]; 0.17 mM for acetyl-DEMEEC-OH (pH 6.5, 30°C, strain 1b) [Beyer 2001]; 0.2 mM for acetyl-DEMEEC-OH (pH 6.5, 30°C, strain 1a) [Beyer 2001]; 0.21 mM for acetyl-DEMEEC-OH (pH 6.5, 30°C, strain 3a) [Beyer 2001]; 0.4 mM for acetyl-DYPSPC-OH (pH 6.5, 30°C, strain 1b) [Beyer 2001]; 0.43 mM for acetyl-DYPSPC-OH (pH 6.5, 30°C, strain 3a) [Beyer 2001]; 0.45 mM for acetyl-DYPSPC-OH (pH 6.5, 30°C, strain 1a) [Beyer 2001]; 0.46 mM for acetyl-ECTTPC-OH (pH 6.5, 30°C, strain 1b) [Beyer 2001]; 0.5 mM for acetyl-ECTTPC-OH (pH 6.5, 30°C, strain 1a) [Beyer 2001]; 0.51 mM for acetyl-ECTTPC-OH (pH 6.5, 30°C, strain 3a) [Beyer 2001]
Ki in Hepacivirus C: 0.000124 mM for fluorescein-L-Asp-D-Glu-L-Leu-L-Ile-L-beta-cyclohexylalanine-L-Cys-L-Pro-L-beta-cyclohexylalanine-L-Asp-L-Leu-NH2 (pH 7.3, 30°C) [Hamill 2005]; 0.0000038 mM for Suc-L-Asp-D-Glu-L-Leu-L-Ile-L-(cyclohexyl)Ala-1-aminocyclopropane-1-carboxylic acid-NHSO2Ph (pH 7.5, 30°C) [Johansson 2003]; 0.0000136 mM for Suc-L-Asp-D-Glu-L-Leu-L-Ile-L-(cyclohexyl)Ala-L-2-aminovaleryl-NHSO2Ph (pH 7.5, 30°C) [Johansson 2003]; 0.000028 mM for Suc-L-Asp-D-Glu-L-Leu-L-Ile-L-(cyclohexyl)Ala-L-Cys-OH (pH 7.5, 30°C) [Johansson 2003]; 0.000081 mM for Suc-L-Asp-D-Glu-L-Leu-L-Ile-L-(cyclohexyl)Ala-L-aminobutyryl ((S)-2-amino-butanoyl)-C2F5 (pH 7.5, 30°C) [Johansson 2003]; 0.000091 mM for Suc-L-Asp-D-Glu-L-Leu-L-Ile-L-(cyclohexyl)Ala-1-aminocyclopropane-1-carboxylic acid (pH 7.5, 30°C) [Johansson 2003]; 0.000098 mM for Suc-L-Asp-D-Glu-L-Leu-L-Ile-L-(cyclohexyl)Ala-1-aminocyclopropane-1-carboxylic acid-COOH (pH 7.5, 30°C) [Johansson 2003]; 0.00001 mM for (3R)-2-[2-[(tert-butylcarbamoyl)amino]-3,3-dimethylbutanoyl]-N-[1-(cyclopropylmethyl)-3-[(2-[[(1S)-2-(dimethylamino)-2-oxo-1-phenylethyl]amino]-2-oxoethyl)amino]-2,3-dioxopropyl]-2-azabicyclo[2.2.1]heptane-3-carboxamide (continuous protease assay) [Venkatraman 2006]; 0.000013 mM for (3R)-2-[2-[(tert-butylcarbamoyl)amino]-3,3-dimethylbutanoyl]-N-[1-(cyclobutylmethyl)-3-[(2-[[(1S)-2-(dimethylamino)-2-oxo-1-phenylethyl]amino]-2-oxoethyl)amino]-2,3-dioxopropyl]-2-azabicyclo[2.2.1]heptane-3-carboxamide (continuous protease assay) [Venkatraman 2006]; 0.000019 mM for tert-butyl (1-[[(3R)-3-([1-(cyclopropylmethyl)-3-[(2-[[(1S)-2-(dimethylamino)-2-oxo-1-phenylethyl]amino]-2-oxoethyl)amino]-2,3-dioxopropyl]carbamoyl)-2-azabicyclo[2.2.1]hept-2-yl]carbonyl]-2,2-dimethylpropyl)carbamate (continuous protease assay) [Venkatraman 2006]; 0.000019 mM for (3R)-2-[[(tert-butylcarbamoyl)amino](cyclohexyl)acetyl]-N-[1-(cyclopropylmethyl)-3-[(2-[[(1S)-2-(dimethylamino)-2-oxo-1-phenylethyl]amino]-2-oxoethyl)amino]-2,3-dioxopropyl]-2-azabicyclo[2.2.1]heptane-3-carboxamide (continuous protease assay) [Venkatraman 2006]; 0.00002 mM for tert-butyl [1-cyclohexyl-2-[(3R)-3-([1-(cyclopropylmethyl)-3-[(2-[[(1S)-2-(dimethylamino)-2-oxo-1-phenylethyl]amino]-2-oxoethyl)amino]-2,3-dioxopropyl]carbamoyl)-2-azabicyclo[2.2.1]hept-2-yl]-2-oxoethyl]carbamate (continuous protease assay) [Venkatraman 2006]; 0.000021 mM for (3R)-2-[[(tert-butylcarbamoyl)amino](cyclohexyl)acetyl]-N-[1-(cyclobutylmethyl)-3-[(2-[[(1S)-2-(dimethylamino)-2-oxo-1-phenylethyl]amino]-2-oxoethyl)amino]-2,3-dioxopropyl]-2-azabicyclo[2.2.1]heptane-3-carboxamide (continuous protease assay) [Venkatraman 2006]
Ki in Hepacivirus C: 0.000027 mM for tert-butyl (1-[[(3R)-3-([1-(2-cyclobutylethyl)-3-[(2-[[(1S)-2-(dimethylamino)-2-oxo-1-phenylethyl]amino]-2-oxoethyl)amino]-2,3-dioxopropyl]carbamoyl)-2-azabicyclo[2.2.1]hept-2-yl]carbonyl]-2,2-dimethylpropyl)carbamate (continuous protease assay) [Venkatraman 2006]; 0.00004 mM for tert-butyl [1-([(3R)-3-[(1-[[(2-[[(1S)-2-(dimethylamino)-2-oxo-1-phenylethyl]amino]-2-oxoethyl)amino](oxo)acetyl]-4-methylpentyl)carbamoyl]-2-azabicyclo[2.2.1]hept-2-yl]carbonyl)-2,2-dimethylpropyl]carbamate (continuous protease assay) [Venkatraman 2006]; 0.000041 mM for tert-butyl (1-cyclohexyl-2-[(3R)-3-[(1-[[(2-[[(1S)-2-(dimethylamino)-2-oxo-1-phenylethyl]amino]-2-oxoethyl)amino](oxo)acetyl]pentyl)carbamoyl]-2-azabicyclo[2.2.1]hept-2-yl]-2-oxoethyl)carbamate (continuous protease assay) [Venkatraman 2006]; 0.000051 mM for tert-butyl [2-[(3R)-3-([1-(cyclobutylmethyl)-3-[(2-[[(1S)-2-(dimethylamino)-2-oxo-1-phenylethyl]amino]-2-oxoethyl)amino]-2,3-dioxopropyl]carbamoyl)-2-azabicyclo[2.2.1]hept-2-yl]-1-cyclohexyl-2-oxoethyl]carbamate (continuous protease assay) [Venkatraman 2006]; 0.000081 mM for tert-butyl [1-([(3R)-3-[(1-[[(2-[[(1S)-2-(dimethylamino)-2-oxo-1-phenylethyl]amino]-2-oxoethyl)amino](oxo)acetyl]pentyl)carbamoyl]-2-azabicyclo[2.2.1]hept-2-yl]carbonyl)-2,2-dimethylpropyl]carbamate (continuous protease assay) [Venkatraman 2006]; 0.000019 mM for BILN 2061 (wild-type, pH 7.8, 30°C) [Lin 2005]; 0.0001 mM for VX-950 (wild-type, pH 7.8, 30°C) [Lin 2005]; 0.0012 mM for BILN 2061 (or above, mutant A156T, pH 7.8, 30°C) [Lin 2005]; 0.0012 mM for BILN 2061 (or above, mutant A156V, pH 7.8, 30°C) [Lin 2005]; 0.0099 mM for VX-950 (mutant A156T, pH 7.8, 30°C) [Lin 2005]; 0.033 mM for VX-950 (mutant A156V, pH 7.8, 30°C) [Lin 2005]; 0.00000074 mM for N-acetyl-L-alpha-aspartyl-N-[(1S)-2-[[(1S)-1-([(2S,4R)-2-[[(1S,2R)-1-carboxy-2-ethenylcyclopropyl]carbamoyl]-4-[(2-phenylquinolin-4-yl)oxy]pyrrolidin-1-yl]carbonyl)-2,2-dimethylpropyl]amino]-1-cyclohexyl-2-oxoethyl]-D-alpha-glutamine [Llinas-Brunet 2004]; 0.000003 mM for N-[(2S)-2-[(N-acetyl-L-alpha-aspartyl-D-alpha-glutamyl)amino]-2-cyclohexylacetyl]-L-valyl-(4S)-4-(naphthalen-2-ylmethoxy)-D-prolyl-D-norvaline [Llinas-Brunet 2004]; 0.000015 mM for (2-(3-((3-cyclohexyl-2,5-dioxo-12-oxa-1,4-diazatricyclo(11.5.3.016,20)henicosa-13(21),14,16(20)-triene-18-carbonyl)amino)-2-oxohexanoylamino)acetylamino)phenylacetic acid (continous enzyme assay) [Chen 2006a]; 0.000021 mM for 3-cyclohexyl-2,5-dioxo-12-oxa-1,4-diazatricyclo(11.5.3.016,20)-henicosa-13(21),14,16(20)-triene-18-carboxylic acid ((((1-(dimethylcarbamoylphenylmethyl)carbamoyl)methyl)aminooxalyl)butyl)amide (continous enzyme assay) [Chen 2006a]
Ki in Hepacivirus C: 0.00026 mM for (2-(3-((3-cyclohexyl-2,5-dioxo-12-oxa-1,4-diazatricyclo(11.5.3.016,20)henicosa-13(21),14,16(20)-triene-18-carbonyl)amino)-2-oxohexanoylamino)acetylamino)phenylacetic acid tert-butyl ester (continous enzyme assay) [Chen 2006a]; 0.000006 mM for 12-cyclohexyl-5,5-dimethyl-11,14-dioxo-2,6-dioxa-10,13-diazatricyclo(14.3.1.17,10)henicosa-1(19),16(20),17-triene-9-carboxylic acid ((((1-(dimethylcarbamoylphenylmethyl)carbamoyl)-methyl)aminooxalyl)butyl)amide (protease continous assay) [Chen 2006b]; 0.000007 mM for 5-cyclohexyl-3,6-dioxo-11,16-dioxa-4,7-diazatricyclo(15.3.1.17,10)-docosa-1(21),17,19-triene-8-carboxylic acid ((((1-(dimethylcarbamoylphenylmethyl)carbamoyl)methyl)aminooxalyl)butyl)amide (protease continous assay) [Chen 2006b]; 0.000008 mM for (7R,9S,12S)-12-cyclohexyl-N-[(1S)-1-[[[4-(dimethylamino)-2,4-dioxo-3-phenylbutyl]amino](oxo)acetyl]butyl]-11,14-dioxo-2,6-dioxa-10,13-diazatricyclo[14.3.1.17,10]henicosa-1(20),16,18-triene-9-carboxamide (protease continous assay) [Chen 2006b]; 0.00001 mM for (7R,9S,12S)-12-cyclohexyl-N-(1-[[(2-[[(1S)-2-(dimethylamino)-2-oxo-1-phenylethyl]amino]-2-oxoethyl)amino](oxo)acetyl]butyl)-11,14-dioxo-2-oxa-6-thia-10,13-diazatricyclo[14.3.1.17,10]henicosa-1(20),16,18-triene-9-carboxamide (protease continous assay) [Chen 2006b]; 0.00001 mM for (2-(3-((12-cyclohexyl-11,14-dioxo-2,6-dioxa-10,13-diazatricyclo-(14.3.1.17,10)henicosa-1(19),16(20),17-triene-9-carbonyl)amino)-2-oxohexanoylamino)acetylamino)phenylacetic acid (protease continous assay) [Chen 2006b]; 0.000015 mM for 12-tert-butyl-11,14-dioxo-2,6-dioxa-10,13-diazatricyclo(14.3.1.17,10)henicosa-1(19),16(20),17-triene-9-carboxylic acid ((((1-(dimethylcarbamoylphenylmethyl)carbamoyl)methyl)aminooxalyl)butyl)amide (protease continous assay) [Chen 2006b]; 0.000016 mM for (2-(3-((12-cyclohexyl-5,5-dimethyl-11,14-dioxo-2,6-dioxa-10,-13-diazatricyclo(14.3.1.17,10)henicosa-1(19),16(20),17-triene-9-carbonyl)amino)-2-oxohexanoylamino)acetylamino)phenylacetic acid tert-butyl ester (protease continous assay) [Chen 2006b]; 0.000017 mM for 12-tert-butyl-5,5-dimethyl-11,14-dioxo-2,6-dioxa-10,13-diazatricyclo(14.3.1.17,10)henicosa-1(19),16(20),17-triene-9-carboxylic acid ((((1-(dimethylcarbamoylphenylmethyl)carbamoyl)methyl)-aminooxalyl)butyl)amide (protease continous assay) [Chen 2006b]; 0.000044 mM for (2-(3-((12-cyclohexyl-11,14-dioxo-2,6-dioxa-10,13-diazatricyclo-(14.3.1.17,10)henicosa-1(19),16(20),17-triene-9-carbonyl)amino)-2-oxohexanoylamino)acetylamino)phenylacetic acid tert-butyl ester (protease continous assay) [Chen 2006b]

References:
[Cicero 1999] Cicero, D.O.; Barbato, G.; Koch, U.; Ingallinella, P.; Bianchi, E.; Nardi, M.C.; Steinkuhler, C.; Cortese, R.; Matassa, V.; de Francesco, R.; Pessi, A.; Bazzo, R. Structural characterization of the interactions of optimized product inhibitors with the N-terminal proteinase domain of the hepatitis C virus (HCV) NS3 protein by NMR and modelling studies (1999), J. Mol. Biol., 289, 385-396.
[Bianchi 1999] Bianchi, E.; Orru, S.; Dal Piaz F.; Ingenito, R.; Casbarra, A.; Biasiol, G.; Koch, U.; Pucci, P.; Pessi, A. Conformational changes in human hepatitis C virus NS3 protease upon binding of product-based inhibitors (1999), Biochemistry, 38, 13844-13852.
[Llinas-Brunet 1998] Llinas-Brunet, M.; Bailey, M.; Fazal, G.; Goulet, S.; Halmos, T.; Laplante, S.; Maurice, R.; Poirier, M.; Poupart, M.A.; Thibeault, D.; Wernic, D.; Lamarre, D. Peptide-based inhibitors of the hepatitis C virus serine protease (1998), Bioorg. Med. Chem. Lett., 8, 1713-1718.
[Mori 1996] Mori, A.; Yamada, K.; Kimura, J.; Koide, J.; Yuasa, S.; Yamada, E.; Miyamura, T. Enzymatic characterization of purified NS3 serine proteinase of hepatitis C virus expressed in Escherichia coli (1996), FEBS Lett., 378, 37-42.
[Liu 2004] Liu, Y.; Stoll, V.S.; Richardson, P.L.; Saldivar, A.; Klaus, J.L.; Molla, A.; Kohlbrenner, W.; Kati, W.M. Hepatitis C NS3 protease inhibition by peptidyl-alpha-ketoamide inhibitors: kinetic mechanism and structure (2004), Arch. Biochem. Biophys., 421, 207-216.
[Narjes 2000] Narjes, F.; Brunetti, M.; Colarusso, S.; Gerlach, B.; Koch, U.; Biasiol, G.; Fattori, D.; de Francesco, R.; Matassa, V.G.; Steinkuhler, C. alpha-Ketoacids are potent slow binding inhibitors of the hepatitis C virus NS3 protease (2000), Biochemistry, 39, 1849-1861.
[Koch 2001] Koch, U.; Biasiol, G.; Brunetti, M.; Fattori, D.; Pallaoro, M.; Steinkühler, C. Role of charged residues in the catalytic mechanism of hepatitis C virus NS3 protease: electrostatic precollision guidance and transition-state stabilization (2001), Biochemistry, 40, 631-640.
[Archer 2002] Archer, S.J.; Camac, D.M.; Wu, Z.J.; Farrow, N.A.; Domaille, P.J.; Wasserman, Z.R.; Bukhtiyarova, M.; Rizzo, C.; Jagannathan, S.; Mersinger, L.J.; Kettner, C.A. Hepatitis C virus NS3 protease requires its NS4A cofactor peptide for optimal binding of a boronic acid inhibitor as shown by NMR (2002), Chem. Biol., 9, 79-92.
[Colarusso 2003] Colarusso, S.; Koch, U.; Gerlach, B.; Steinkuhler, C.; De Francesco, R.; Altamura, S.; Matassa, V.G.; Narjes, F. Phenethyl amides as novel noncovalent inhibitors of hepatitis C virus NS3/4A protease: discovery, initial SAR, and molecular modeling (2003), J. Med. Chem., 46, 345-348.
[Wyss 2004] Wyss, D.F.; Arasappan, A.; Senior, M.M.; Wang, Y.S.; Beyer, B.M.; Njoroge, F.G.; McCoy, M.A. Non-peptidic small-molecule inhibitors of the single-chain hepatitis C virus NS3 protease/NS4A cofactor complex discovered by structure-based NMR screening (2004), J. Med. Chem., 47, 2486-2498.
[Poliakov 2002] Poliakov, A.; Hubatsch, I.; Shuman, C.F.; Stenberg, G.; Danielson, U.H. Expression and purification of recombinant full-length NS3 protease-helicase from a new variant of hepatitis C virus (2002), Protein Expr. Purif., 25, 363-371.
[Beyer 2001] Beyer, B.M.; Zhang, R.; Hong, Z.; Madison, V.; Malcolm, B.A. Effect of naturally occurring active site mutations on hepatitis C virus NS3 protease specificity (2001), Proteins Struct. Funct. Genet., 43, 82-88.
[Hamill 2005] Hamill, P.; Jean, F. Enzymatic characterization of membrane-associated hepatitis C virus NS3-4A heterocomplex serine protease activity expressed in human cells (2005), Biochemistry, 44, 6586-6596.
[Johansson 2003] Johansson, A.; Poliakov, A.; Akerblom, E.; Wiklund, K.; Lindeberg, G.; Winiwater, S.; Danielson, U.H.; Samuelsson, B.; Hallberg, A. Acyl sulfonamides as potent protease inhibitors of the hepatitis C virus full-length NS3 (protease-helicase/NTPase): a comparative study of different C-terminals (2003), Bioorg. Med. Chem., 11, 2551-2568.
[Venkatraman 2006] Venkatraman, S.; Njoroge, F.G.; Wu, W.; Girijavallabhan, V.; Prongay, A.J.; Butkiewicz, N.; Pichardo, J. Novel inhibitors of hepatitis C NS3-NS4A serine protease derived from 2-aza-bicyclo[2.2.1]heptane-3-carboxylic acid (2006), Bioorg. Med. Chem. Lett., 16, 1628-1632.
[Lin 2005] Lin, C.; Gates, C.A.; Rao, B.G.; Brennan, D.L.; Fulghum, J.R.; Luong, Y.P.; Frantz, J.D.; Lin, K.; Ma, S.; Wei, Y.Y.; Perni, R.B.; Kwong, A.D. In vitro studies of cross-resistance mutations against two hepatitis C virus serine protease inhibitors, VX-950 and BILN 2061 (2005), J. Biol. Chem., 280, 36784-36791.
[Llinas-Brunet 2004] Llinas-Brunet, M.; Bailey, M.D.; Ghiro, E.; Gorys, V.; Halmos, T.; Poirier, M.; Rancourt, J.; Goudreau, N. A systematic approach to the optimization of substrate-based inhibitors of the hepatitis C virus NS3 protease: discovery of potent and specific tripeptide inhibitors (2004), J. Med. Chem., 47, 6584-6594.
[Chen 2006a] Chen, K.X.; Njoroge, F.G.; Pichardo, J.; Prongay, A.; Butkiewicz, N.; Yao, N.; Madison, V.; Girijavallabhan, V. Potent 7-hydroxy-1,2,3,4-tetrahydroisoquinoline-3-carboxylic acid-based macrocyclic inhibitors of hepatitis C virus NS3 protease (2006), J. Med. Chem., 49, 567-574.
[Chen 2006b] Chen, K.X.; Njoroge, F.G.; Arasappan, A.; Venkatraman, S.; Vibulbhan, B.; Yang, W.; Parekh, T.N.; Pichardo, J.; Prongay, A.; Cheng, K.C.; Butkiewicz, N.; Yao, N.; Madison, V.; Girijavallabhan, V. Novel potent hepatitis C virus NS3 serine protease inhibitors derived from proline-based macrocycles (2006), J. Med. Chem., 49, 995-1005.
[Taylor 2019] Taylor, J.; Zipfel, S.; Ramey, K.; Vivian, R.; Schrier, A.; Karki, K.; Katana, A.; Kato, D.; Kobayashi, T.; Martinez, R.; Sangi, M.; Siegel, D.; Tran, C.; Yang, Z.; Zablocki, J.; Yang, C.; Wang, Y.; Wang, K.; Chan, K.; Barauskas, O.; Cheng, G.; Jin, D. Discovery of the pan-genotypic hepatitis C virus NS3/4A protease inhibitor voxilaprevir (GS-9857) A component of Vosevi (2019), Bioorg. Med. Chem. Lett., 29, 2428,2436 .
[Wei 2018] Wei, Y.; Yang, J.; Kishore Sakharkar, M.; Wang, X.; Liu, Q.; Du, J.; Zhang, J.J. Evaluating the inhibitory effect of eight compounds from Daphne papyracea against the NS3/4A protease of hepatitis C virus (2018), Nat. Prod. Res., 0, 1-4 .